# protoviolaceinate,NADPH:O2 oxidoreductase
KEGG reaction R11135

[Equation]
Protoviolaceinic acid + Oxygen + NADPH + H+ <=> Violaceinic acid + NADP+ + H2O

[Compounds]
  H2O (C00001, H2O)
  NADPH (C00005, C21H30N7O17P3)
  NADP+ (C00006, C21H29N7O17P3)
  Oxygen (C00007, O2)
  H+ (C00080, H)
  Protoviolaceinic acid (C21134, C21H15N3O3)
  Violaceinic acid (C21135, C21H15N3O4)

[Substrate-product pairs]
  Protoviolaceinic acid / Violaceinic acid (RC03365)

[Pathways]
  Staurosporine biosynthesis (map00404)
  Metabolic pathways (map01100)
  Biosynthesis of secondary metabolites (map01110)

[Modules]
  Violacein biosynthesis, tryptophan => violacein (M00808)

[Enzymes]
  violacein synthase (EC 1.14.13.224)

[Orthologs]
  violacein synthase (vioC, K20090)

[Cross-references]
  RHEA: 49123
